# POU4F1
Type: protein
Organism: Homo sapiens
Identifier: Q01851
Protein name: POU domain, class 4, transcription factor 1

Curated causal relations that act on it:
1. RIT2 (GTP-binding protein Rit2) up-regulates the activity of POU4F1 by binding.
  Evidence (PMID 12934100; Homo sapiens, IMR-32 cell): we describe the evidence for a functional interaction between Brn-3a and Rin and demonstrate the role of Rin in modulating the activation of the Brn-3a regulated egr-1 promoter by the N-terminal domain of Brn-3a.